Pathway figure: Canonical Hedgehog signaling in cancer: (A) Ligand‐dependent paracrine signaling, (B) Ligand‐dependent autocrine signaling, (C) Ligand‐dependent reverse paracrine signaling, (D) Ligand‐independent signaling
Paper: The hedgehog pathway in triple‐negative breast cancer. Joyce G. Habib, et al. Cancer Med. 2016 Oct;5(10):2989-3006. PMC5083752, F2

Caption: Mechanisms of canonical Hedgehog signaling in cancer: (A) Ligand‐dependent paracrine signaling, (B) Ligand‐dependent autocrine signaling, (C) Ligand‐dependent reverse paracrine signaling, (D) Ligand‐independent signaling.
